PD-1 signaling pathway
Mathematical modeling identifies Lck as a potential mediator for PD-1 induced inhibition of early TCR signaling. Theinmozhi Arulraj, et al. PLoS One. 2018;13(10):e0206232. PMC6200280, F1

Solid line represents a chemical reaction and dashed line represents catalytic effect on a reaction. Three types of chemical reactions are involved in the model: phosphorylation, dephosphorylation and association-dissociation. Lckactive (= Lckya+Lckyiya) is the total active form of Lck and similarly CPactive (= CP1+CP2) is the total Shp2 bound to PD-1. The model equations and parameters are given in and . The description of model variables are listed in Table A in .

Automatic matches of the figure's words to Homo sapiens gene names (unchecked): CD3E, PIK3CA, CD3D, PIK3CB, PIK3R4, CD3G, PAF1, PIK3R5, PIK3R6, PIK3CD, PIK3R3, PIK3CG, CP, ZNF569, PDCD1, CD247, LCP2, TFCP2, CD28, PTPN11, LAT, GRAP2, ZAP70, LCK
